Chitin degradation in Escherichia coli (strain SMS-3-5 / SECEC)

Class: Glycan degradation

Member: Chitooligosaccharide deacetylase, gene chbG (EcSMS35_1458), UniProt B1LDZ8, EC 3.5.1.105
  N,N'-diacetylchitobiose + H2O = N-acetyl-beta-D-glucosaminyl-(1->4)-D-glucosamine + acetate [RHEA:27469]
  diacetylchitobiose-6'-phosphate + H2O = N'-monoacetylchitobiose-6'-phosphate + acetate [RHEA:35083]
  Cofactors: Mg(2+)
  Location: Cytoplasm
  Evidence for the pathway: by sequence model
